Organism: Ginkgo biloba (Ginkgo) (Maidenhair tree)

Member: Light-independent protochlorophyllide reductase subunit B, gene chlB, UniProt P36208, EC 1.3.7.7
  chlorophyllide a + oxidized 2[4Fe-4S]-[ferredoxin] + 2 ADP + 2 phosphate = protochlorophyllide a + reduced 2[4Fe-4S]-[ferredoxin] + 2 ATP + 2 H2O [RHEA:28202]
  Cofactors: [4Fe-4S] cluster
  Location: Plastid, chloroplast
  Evidence for the pathway: by sequence model

Pathway: chlorophyll biosynthesis (light-independent) (porphyrin-containing compound metabolism) in Ginkgo biloba (Ginkgo) (Maidenhair tree).
